Organism: Desulfovibrio desulfuricans (strain ATCC 27774 / DSM 6949 / MB)

Member: Acyl carrier protein, gene acpP (Ddes_1615), UniProt B8J187
  Location: Cytoplasm
  Function: Carrier of the growing fatty acid chain in fatty acid biosynthesis.
  Evidence for the pathway: by sequence model

Pathway: fatty acid biosynthesis (lipid metabolism) in Desulfovibrio desulfuricans (strain ATCC 27774 / DSM 6949 / MB).
